Fatty acid biosynthesis in Serratia proteamaculans (strain 568)

Class: Lipid metabolism

Member: 3-hydroxydecanoyl-[acyl-carrier-protein] dehydratase, gene fabA (Spro_1751), UniProt A8GCL5, EC 4.2.1.59, 5.3.3.14
  a (3R)-hydroxyacyl-[ACP] = a (2E)-enoyl-[ACP] + H2O [RHEA:13097]
  (3R)-hydroxydecanoyl-[ACP] = (2E)-decenoyl-[ACP] + H2O [RHEA:41860]
  (2E)-decenoyl-[ACP] = (3Z)-decenoyl-[ACP] [RHEA:23568]
  Location: Cytoplasm
  Function: Necessary for the introduction of cis unsaturation into fatty acids. Catalyzes the dehydration of (3R)-3-hydroxydecanoyl-ACP to E-(2)-decenoyl-ACP and then its isomerization to Z-(3)-decenoyl-ACP. Can catalyze the dehydratase reaction for beta-hydroxyacyl-ACPs with saturated chain lengths up to 16:0, being most active on intermediate chain length.
  Evidence for the pathway: by sequence model
Member: Beta-ketoacyl-[acyl-carrier-protein] synthase III, gene fabH (Spro_1904), UniProt A8GD17, EC 2.3.1.180
  malonyl-[ACP] + acetyl-CoA + H(+) = 3-oxobutanoyl-[ACP] + CO2 + CoA [RHEA:12080]
  Location: Cytoplasm
  Function: Catalyzes the condensation reaction of fatty acid synthesis by the addition to an acyl acceptor of two carbons from malonyl-ACP. Catalyzes the first condensation reaction which initiates fatty acid synthesis and may therefore play a role in governing the total rate of fatty acid production. Possesses both acetoacetyl-ACP synthase and acetyl transacylase activities. Its substrate specificity determines the biosynthesis of branched-chain and/or straight-chain of fatty acids.
  Evidence for the pathway: by sequence model
Member: Enoyl-[acyl-carrier-protein] reductase [NADH], gene fabV (Spro_1949), UniProt A8GD62, EC 1.3.1.9
  a 2,3-saturated acyl-[ACP] + NAD(+) = a (2E)-enoyl-[ACP] + NADH + H(+) [RHEA:10240]
  Evidence for the pathway: by sequence model
